Coenzyme F420 biosynthesis in Halorubrum lacusprofundi (strain ATCC 49239 / DSM 5036 / JCM 8891 / ACAM 34)

Class: Cofactor biosynthesis

Member: 2-phospho-L-lactate guanylyltransferase, gene cofC (Hlac_1893), UniProt B9LQ33, EC 2.7.7.68
  (2S)-2-phospholactate + GTP + H(+) = (2S)-lactyl-2-diphospho-5'-guanosine + diphosphate [RHEA:63424]
  Function: Guanylyltransferase that catalyzes the activation of (2S)-2-phospholactate (2-PL) as (2S)-lactyl-2-diphospho-5'-guanosine, via the condensation of 2-PL with GTP. It is involved in the biosynthesis of coenzyme F420, a hydride carrier cofactor.
  Evidence for the pathway: by sequence model
Member: Coenzyme F420:L-glutamate ligase, gene cofE (Hlac_1679), UniProt B9LPH6, EC 6.3.2.31, 6.3.2.34
  oxidized coenzyme F420-0 + GTP + L-glutamate = oxidized coenzyme F420-1 + GDP + phosphate + H(+) [RHEA:30555]
  oxidized coenzyme F420-1 + GTP + L-glutamate = oxidized coenzyme F420-2 + GDP + phosphate + H(+) [RHEA:30523]
  Cofactors: Mg(2+), Mn(2+), K(+)
  Evidence for the pathway: by sequence model
